Organism: Xylella fastidiosa (strain Temecula1 / ATCC 700964)

Sub-pathway: malonyl-CoA from acetyl-CoA
Step 1 of 1: Acetyl-coenzyme A carboxylase carboxyl transferase subunit alpha, gene accA (PD_0164), UniProt Q87EY1, EC 2.1.3.15
  N(6)-carboxybiotinyl-L-lysyl-[protein] + acetyl-CoA = N(6)-biotinyl-L-lysyl-[protein] + malonyl-CoA [RHEA:54728]
  Location: Cytoplasm
  Function: Component of the acetyl coenzyme A carboxylase (ACC) complex. First, biotin carboxylase catalyzes the carboxylation of biotin on its carrier protein (BCCP) and then the CO(2) group is transferred by the carboxyltransferase to acetyl-CoA to form malonyl-CoA.
  Evidence for the pathway: by sequence model

Pathway: malonyl-CoA biosynthesis (lipid metabolism) in Xylella fastidiosa (strain Temecula1 / ATCC 700964).
